tRNA dimethylallyltransferase (IPT2, UniProt Q9ZUX7)

Organism: Arabidopsis thaliana
Cofactors: Magnesium
EC: 2.5.1.75

Reactions catalysed
Dimethylallylpyrophosphate + an adenosine37 in tRNA => N6-dimethylallyladenosine37 in tRNA + Pyrophosphate

Function
tRNA dimethylallyltransferase is an enzyme in the cytosol that catalyzes a reaction in the cis-zeatin biosynthesis pathways whereby a dimethylallyl group is transferred onto the adenine at position 37 in tRNAs that have uridine-starting codons. It requires a magnesium ion as a cofactor.